Organism: Polaromonas sp. (strain JS666 / ATCC BAA-500)

Sub-pathway: L-tryptophan from chorismate
Step 2 of 5: Anthranilate phosphoribosyltransferase, gene trpD (Bpro_4452), UniProt Q123F3, EC 2.4.2.18
  N-(5-phospho-beta-D-ribosyl)anthranilate + diphosphate = 5-phospho-alpha-D-ribose 1-diphosphate + anthranilate [RHEA:11768]
  Cofactors: Mg(2+)
  Function: Catalyzes the transfer of the phosphoribosyl group of 5-phosphorylribose-1-pyrophosphate (PRPP) to anthranilate to yield N-(5'-phosphoribosyl)-anthranilate (PRA).
  Evidence for the pathway: by sequence model
Step 4 of 5: Indole-3-glycerol phosphate synthase, gene trpC (Bpro_4451), UniProt Q123F4, EC 4.1.1.48
  1-(2-carboxyphenylamino)-1-deoxy-D-ribulose 5-phosphate + H(+) = (1S,2R)-1-C-(indol-3-yl)glycerol 3-phosphate + CO2 + H2O [RHEA:23476]
  Evidence for the pathway: by sequence model
Step 5 of 5: Tryptophan synthase alpha chain, gene trpA (Bpro_3617), UniProt Q126M0, EC 4.2.1.20
  (1S,2R)-1-C-(indol-3-yl)glycerol 3-phosphate + L-serine = D-glyceraldehyde 3-phosphate + L-tryptophan + H2O [RHEA:10532]
  Evidence for the pathway: by sequence model
Step 5 of 5: Tryptophan synthase beta chain, gene trpB (Bpro_3616), UniProt Q126M1, EC 4.2.1.20
  (1S,2R)-1-C-(indol-3-yl)glycerol 3-phosphate + L-serine = D-glyceraldehyde 3-phosphate + L-tryptophan + H2O [RHEA:10532]
  Cofactors: pyridoxal 5'-phosphate
  Evidence for the pathway: by sequence model

Pathway: L-tryptophan biosynthesis (amino-acid biosynthesis) in Polaromonas sp. (strain JS666 / ATCC BAA-500).
